MNXR203621: reaction in the MetaNetX namespace

Reaction: 2-oxoglutarate + 12-deshydroxyl okaramine E + O2 = CO2 + okaramine E + succinate
Mass and charge balanced.

The same reaction in each source database:
- Rhea 82707: 12-deshydroxyl okaramine E + 2-oxoglutarate + O2 = okaramine E + succinate + CO2
